L-valine biosynthesis in Rhodopseudomonas palustris (strain HaA2)

Class: Amino-acid biosynthesis

Sub-pathway: L-valine from pyruvate
Step 2 of 4: Ketol-acid reductoisomerase (NADP(+)), gene ilvC (RPB_3341), UniProt Q2IUS3, EC 1.1.1.86
  (2R)-2,3-dihydroxy-3-methylbutanoate + NADP(+) = (2S)-2-acetolactate + NADPH + H(+) [RHEA:22068]
  (2R,3R)-2,3-dihydroxy-3-methylpentanoate + NADP(+) = (S)-2-ethyl-2-hydroxy-3-oxobutanoate + NADPH + H(+) [RHEA:13493]
  Cofactors: Mg(2+)
  Evidence for the pathway: by sequence model
Step 3 of 4: Dihydroxy-acid dehydratase, gene ilvD (RPB_4066), UniProt Q2ISQ1, EC 4.2.1.9
  (2R)-2,3-dihydroxy-3-methylbutanoate => 3-methyl-2-oxobutanoate + H2O [RHEA:24809]
  (2R,3R)-2,3-dihydroxy-3-methylpentanoate => (S)-3-methyl-2-oxopentanoate + H2O [RHEA:27694]
  Cofactors: [2Fe-2S] cluster, Mg(2+)
  Evidence for the pathway: by sequence model
